Reaction: 2 oxidized [2Fe-2S]-[ferredoxin] (MNXM1089881) + CoA (MNXM727276) + 3-methyl-2-oxobutanoate (MNXM732866) = 2 reduced [2Fe-2S]-[ferredoxin] (MNXM1089882) + 2-methylpropanoyl-CoA (MNXM1104531) + CO2 (MNXM13)
Not balanced or not checked.

The same reaction in each source database:
- Rhea: 3-methyl-2-oxobutanoate + 2 oxidized [2Fe-2S]-[ferredoxin] + CoA = 2-methylpropanoyl-CoA + 2 reduced [2Fe-2S]-[ferredoxin] + CO2 + H(+)

Names: 3-methyl-2-oxobutanoate dehydrogenase (ferredoxin)
EC numbers: 1.2.7.7 (3-methyl-2-oxobutanoate dehydrogenase (ferredoxin))
Source identifiers: Rhea 11712
MetaNetX MNXR165483
